Resveratrol (part 38 of 38)
Homo sapiens, Comparative Toxicogenomics Database, MeSH D000077185

- [Resveratrol affects the localization of RELA protein] inhibits the reaction [Glucose affects positive regulation of tumor necrosis factor production], in Endothelial Cells, Cell Line (PMID 24513509)
- [Resveratrol co-treated with [Lipopolysaccharides binds to and results in increased activity of TLR4 protein]] affects positive regulation of tumor necrosis factor production, in Monocytes, Cells, Cultured (PMID 24035785)
- [Resveratrol co-treated with TLR2 protein] affects positive regulation of tumor necrosis factor production, in Monocytes, Cells, Cultured (PMID 24035785)
- [Resveratrol co-treated with TLR5 protein] affects positive regulation of tumor necrosis factor production, in Monocytes, Cells, Cultured (PMID 24035785)
- Resveratrol inhibits the reaction [Glucose affects positive regulation of tumor necrosis factor production], in Endothelial Cells, Cells, Cultured (PMID 24436987)
- Resveratrol inhibits the reaction [Glucose affects positive regulation of tumor necrosis factor production], in Endothelial Cells, Cell Line (PMID 24513509)
- Resveratrol inhibits the reaction [[Lipopolysaccharides co-treated with Nicotine] affects positive regulation of tumor necrosis factor production], in Gingiva, Fibroblasts, Cell Line (PMID 23199342)
- 6-chloro-2,3,4,9-tetrahydro-1H-carbazole-1-carboxamide inhibits the reaction [Resveratrol inhibits the reaction [Glucose affects positive regulation of tyrosine phosphorylation of STAT protein]], in Hep G2 Cells (PMID 24064760)
- Resveratrol inhibits the reaction [Glucose affects positive regulation of tyrosine phosphorylation of STAT protein], in Hep G2 Cells (PMID 24064760)
- Resveratrol affects positive regulation of vascular endothelial growth factor production, in Pancreas, Cell Line, Tumor (PMID 24604347)
- Resveratrol inhibits the reaction [Oxygen deficiency affects positive regulation of vascular endothelial growth factor production], in Retinal Pigment Epithelium, Epithelial Cells, Cells, Cultured (PMID 24729934)
- Resveratrol results in increased preantral ovarian follicle growth, in Ovarian Follicle (PMID 29146461)
- Resveratrol affects prostaglandin secretion, in Muscles (PMID 23878368)
- Resveratrol affects protein kinase B signaling, in Lung, Epithelial Cells, Cells, Cultured (PMID 24617573)
- NSC 74859 affects the reaction [Resveratrol results in increased protein localization to nucleus], in Tongue, Cell Line, Tumor (PMID 31336132)
- NSC 74859 affects the reaction [[Resveratrol results in increased protein localization to nucleus] which results in increased import of PTGS2 protein], in Tongue, Cell Line, Tumor (PMID 31336132)
- NSC 74859 affects the reaction [[Resveratrol results in increased protein localization to nucleus] which results in increased import of PTGS2 protein], in Mouth, Gingiva, Cell Line, Tumor (PMID 31336132)
- Resveratrol results in increased protein localization to nucleus, in Prostate, Cell Line, Tumor (PMID 29242151)
- Resveratrol results in increased protein localization to nucleus, in Tongue, Cell Line, Tumor (PMID 31336132)
- Resveratrol results in increased protein localization to nucleus, in Mouth, Gingiva, Cell Line, Tumor (PMID 31336132)
- [Resveratrol results in increased protein localization to nucleus] which affects the localization of PTGS2 protein, in Prostate, Cell Line, Tumor (PMID 29242151)
- [Resveratrol results in increased protein localization to nucleus] which results in increased import of PTGS2 protein, in Tongue, Cell Line, Tumor (PMID 31336132)
- [Resveratrol results in increased protein localization to nucleus] which results in increased import of PTGS2 protein, in Mouth, Gingiva, Cell Line, Tumor (PMID 31336132)
- Thyroxine inhibits the reaction [[Resveratrol results in increased protein localization to nucleus] which results in increased import of PTGS2 protein], in Tongue, Cell Line, Tumor (PMID 31336132)
- Thyroxine inhibits the reaction [[Resveratrol results in increased protein localization to nucleus] which results in increased import of PTGS2 protein], in Mouth, Gingiva, Cell Line, Tumor (PMID 31336132)
- Resveratrol inhibits the reaction [Lipopolysaccharides results in increased protein O-linked glycosylation], in HCT116 Cells (PMID 38437956)
- Resveratrol affects protein oxidation, in Intestinal Mucosa, Cell Line, Tumor (PMID 26223300)
- [Butyric Acid co-treated with Resveratrol] results in increased reactive oxygen species biosynthetic process, in Neuroglia, Cell Line, Tumor (PMID 25070040)
- Resveratrol affects reactive oxygen species biosynthetic process, in Bronchi, Epithelial Cells, Cell Line, Transformed (PMID 25649257)
- Resveratrol analog inhibits the reaction [Buthionine Sulfoximine results in increased reactive oxygen species biosynthetic process], in Colon, Cell Line (PMID 28735861)
- Resveratrol analog inhibits the reaction [tert-Butylhydroperoxide results in increased reactive oxygen species biosynthetic process], in Blood, Cell Line, Tumor (PMID 26335192)
- [Resveratrol co-treated with ferulic acid co-treated with Phloretin] inhibits the reaction [cupric chloride results in increased reactive oxygen species biosynthetic process], in Gingiva, Fibroblasts, Cells, Cultured (PMID 22770624)
- [Resveratrol co-treated with ferulic acid co-treated with Phloretin] inhibits the reaction [nickel chloride results in increased reactive oxygen species biosynthetic process], in Gingiva, Fibroblasts, Cells, Cultured (PMID 22770624)
- [Resveratrol co-treated with ferulic acid co-treated with tetrahydrocurcumin] inhibits the reaction [cupric chloride results in increased reactive oxygen species biosynthetic process], in Gingiva, Fibroblasts, Cells, Cultured (PMID 22770624)
- [Resveratrol co-treated with ferulic acid co-treated with tetrahydrocurcumin] inhibits the reaction [cupric chloride results in increased reactive oxygen species biosynthetic process], in Tooth, Periodontal Ligament, Cells, Cultured (PMID 22770624)
- [Resveratrol co-treated with ferulic acid co-treated with tetrahydrocurcumin] inhibits the reaction [nickel chloride results in increased reactive oxygen species biosynthetic process], in Gingiva, Fibroblasts, Cells, Cultured (PMID 22770624)
- Resveratrol inhibits the reaction [Buthionine Sulfoximine results in increased reactive oxygen species biosynthetic process], in Colon, Cell Line (PMID 28735861)
- Resveratrol inhibits the reaction [lead nitrate results in increased reactive oxygen species biosynthetic process], in A549 Cells (PMID 31682781)
- Resveratrol inhibits the reaction [Lipopolysaccharides results in increased reactive oxygen species biosynthetic process], in Gingiva, Fibroblasts (PMID 26497626)
- Resveratrol inhibits the reaction [tert-Butylhydroperoxide results in increased reactive oxygen species biosynthetic process], in Blood, Cell Line, Tumor (PMID 26335192)
- Resveratrol promotes the reaction [Temozolomide results in increased reactive oxygen species biosynthetic process], in Brain, Cell Line, Tumor (PMID 22530672)
- Resveratrol results in increased reactive oxygen species biosynthetic process, in Blood, Tumor Cells, Cultured (PMID 26549478)
- Resveratrol results in increased reactive oxygen species biosynthetic process, in Brain, Cell Line, Tumor (PMID 22530672)
- manganese(III)-tetrakis(4-benzoic acid)porphyrin inhibits the reaction [[Panobinostat co-treated with Resveratrol] results in increased reactive oxygen species metabolic process], in U937 Cells (PMID 22923501)
- manganese(III)-tetrakis(4-benzoic acid)porphyrin inhibits the reaction [Resveratrol results in increased reactive oxygen species metabolic process], in U937 Cells (PMID 22923501)
- manganese(III)-tetrakis(4-benzoic acid)porphyrin inhibits the reaction [[Vorinostat co-treated with Resveratrol] results in increased reactive oxygen species metabolic process], in U937 Cells (PMID 22923501)
- [Panobinostat co-treated with Resveratrol] results in increased reactive oxygen species metabolic process, in U937 Cells (PMID 22923501)
- [Resveratrol co-treated with Quercetin] affects reactive oxygen species metabolic process, in HT29 Cells (PMID 23530649)
- Resveratrol inhibits the reaction [[Benzo(a)pyrene affects reactive oxygen species metabolic process] which results in increased abundance of Reactive Oxygen Species], in Lung, Epithelial Cells, Cell Line, Intracellular Space (PMID 33421718)
- Resveratrol inhibits the reaction [[Benzo(a)pyrene affects reactive oxygen species metabolic process] which results in increased abundance of Reactive Oxygen Species], in Lung, Epithelial Cells, Cell Line, Mitochondria (PMID 33421718)
- Resveratrol inhibits the reaction [lipopolysaccharide, E coli O55-B5 results in increased reactive oxygen species metabolic process], in Hep G2 Cells (PMID 24041027)
- Resveratrol inhibits the reaction [Lipopolysaccharides results in increased reactive oxygen species metabolic process], in Lung, Epithelial Cells, Cell Line, Tumor (PMID 23363613)
- Resveratrol inhibits the reaction [[[nickel chloride results in increased abundance of Nickel] which affects reactive oxygen species metabolic process] which results in increased abundance of Reactive Oxygen Species], in Bronchi, Epithelial Cells, Cell Line, Intracellular Space (PMID 31943712)
- Resveratrol inhibits the reaction [[Particulate Matter affects reactive oxygen species metabolic process] which results in increased abundance of Reactive Oxygen Species], in Bronchi, Epithelial Cells, Cell Line (PMID 29781141)
- Resveratrol inhibits the reaction [PRKN gene mutant form results in increased reactive oxygen species metabolic process], in Skin, Fibroblasts, Cells, Cultured (PMID 24582596)
- Resveratrol inhibits the reaction [Rotenone results in increased reactive oxygen species metabolic process], in Neurons, Cell Line, Tumor (PMID 24451142)
- Resveratrol inhibits the reaction [tert-Butylhydroperoxide results in increased reactive oxygen species metabolic process], in Human Umbilical Vein Endothelial Cells (PMID 25522270)
- Resveratrol results in decreased reactive oxygen species metabolic process, in Fibroblasts, Cells, Cultured (PMID 25159844)
- Resveratrol results in decreased reactive oxygen species metabolic process, in Neutrophils (PMID 24672638)
- Resveratrol results in increased reactive oxygen species metabolic process, in U937 Cells (PMID 22923501)
- tin protoporphyrin IX inhibits the reaction [Resveratrol inhibits the reaction [lipopolysaccharide, E coli O55-B5 results in increased reactive oxygen species metabolic process]], in Hep G2 Cells (PMID 24041027)
- [Vorinostat co-treated with Resveratrol] results in increased reactive oxygen species metabolic process, in U937 Cells (PMID 22923501)
- Resveratrol affects regulation of apoptotic process, in Synovial Membrane, Cells, Cultured (PMID 23137833)
- Resveratrol affects regulation of calcium-mediated signaling, in Lung, Cell Line, Tumor (PMID 23680031)
- Resveratrol affects regulation of cAMP-dependent protein kinase activity, in Human Umbilical Vein Endothelial Cells (PMID 23358928)
- Resveratrol affects regulation of cell cycle, in Nasopharynx, Cell Line, Tumor (PMID 23314035)
- Resveratrol affects regulation of cell cycle, in Epidermis, Keratinocytes, Cells, Cultured (PMID 23527233)
- Resveratrol affects regulation of cell cycle, in T-Lymphocytes, Cell Line, Tumor (PMID 24331535)
- Resveratrol affects regulation of cell cycle, in Synovial Membrane, Cells, Cultured (PMID 23137833)
- [Resveratrol co-treated with Clofarabine] affects regulation of cell cycle, in Epithelium, Cell Line, Tumor (PMID 24239893)
- Resveratrol metabolite results in increased regulation of cell cycle, in Caco-2 Cells (PMID 23650147)
- Resveratrol metabolite results in increased regulation of cell cycle, in Colon, Cell Line, Tumor (PMID 23650147)
- Resveratrol results in increased regulation of cell cycle, in HCT116 Cells (PMID 23650147)
- Resveratrol results in increased regulation of cell cycle, in Caco-2 Cells (PMID 23650147)
- Resveratrol results in increased regulation of cell cycle, in Colon, Cell Line, Tumor (PMID 23650147)
- Resveratrol results in increased regulation of cell cycle, in Mammary Glands, Human, Cell Line, Tumor (PMID 27358235)
- Resveratrol affects regulation of cell cycle process, in HCT116 Cells (PMID 23255428)
- chelerythrine inhibits the reaction [Resveratrol affects regulation of cell population proliferation], in Human Umbilical Vein Endothelial Cells (PMID 31151226)
- diphenyleneiodonium inhibits the reaction [Resveratrol affects regulation of cell population proliferation], in Human Umbilical Vein Endothelial Cells (PMID 31151226)
- Resveratrol affects regulation of cell population proliferation, in Human Umbilical Vein Endothelial Cells (PMID 31151226)
- Resveratrol inhibits the reaction [lipoteichoic acid results in increased regulation of chemokine (C-X-C motif) ligand 2 production], in Respiratory System, Myocytes, Smooth Muscle, Cells, Cultured (PMID 23981542)
- Resveratrol results in decreased regulation of chemokine (C-X-C motif) ligand 2 production, in Coronary Vessels, Myocytes, Smooth Muscle, Cells, Cultured (PMID 23661232)
- Resveratrol affects regulation of chondrocyte differentiation, in Mesenchymal Stem Cells, Cells, Cultured (PMID 24962570)
- Resveratrol affects regulation of chromosome segregation, in Synovial Membrane, Cells, Cultured (PMID 23137833)
- [Plant Extracts co-treated with Resveratrol] affects regulation of cytokine production involved in inflammatory response, in Leukocytes, Mononuclear (PMID 23557933)
- Resveratrol inhibits the reaction [[PDGFB protein binds to PDGFB protein] which affects regulation of ERK1 and ERK2 cascade], in Retina, Epithelial Cells, Cell Line (PMID 23457620)
- Resveratrol affects regulation of glucose metabolic process, in Muscle, Skeletal, Cells, Cultured (PMID 22898769)
- Resveratrol affects regulation of glucose metabolic process, in Caco-2 Cells (PMID 23536519)
- Resveratrol affects regulation of glucose metabolic process, in HCT116 Cells (PMID 23536519)
- Resveratrol results in decreased regulation of glucose metabolic process, in HT29 Cells (PMID 24221993)
- Resveratrol results in decreased regulation of glucose metabolic process, in Breast, Cell Line, Tumor (PMID 24221993)
- [Resveratrol co-treated with pterostilbene] affects regulation of histone deacetylase activity, in Mammary Glands, Human, Cell Line, Tumor (PMID 27159275)
- Resveratrol affects regulation of I-kappaB kinase/NF-kappaB signaling, in Pancreas, Cell Line, Tumor (PMID 23992306)
- Resveratrol affects regulation of insulin-like growth factor receptor signaling pathway, in Ovary, Cell Line, Tumor (PMID 23810794)
- Resveratrol affects regulation of intracellular estrogen receptor signaling pathway, in Ovary, Cell Line, Tumor (PMID 23810794)
- Resveratrol affects regulation of intracellular estrogen receptor signaling pathway, in Fibroblasts (PMID 24365713)
- Resveratrol affects regulation of lipid catabolic process, in Adipose Tissue (PMID 23958793)
- Resveratrol affects regulation of lipid metabolic process, in Hepatocytes, Cell Line (PMID 24331693)
- Resveratrol affects regulation of mitochondrial membrane permeability involved in apoptotic process, in Breast, Cell Line, Tumor (PMID 23724044)
- Acetylcysteine inhibits the reaction [Arsenic Trioxide promotes the reaction [Resveratrol affects regulation of mitochondrial membrane potential]], in Lung, Cell Line, Tumor (PMID 26772155)
- Acetylcysteine inhibits the reaction [Resveratrol affects regulation of mitochondrial membrane potential], in Lung, Cell Line, Tumor (PMID 26772155)
- Acetylcysteine inhibits the reaction [Resveratrol promotes the reaction [Arsenic Trioxide affects regulation of mitochondrial membrane potential]], in Lung, Cell Line, Tumor (PMID 26772155)
- Arsenic Trioxide promotes the reaction [Resveratrol affects regulation of mitochondrial membrane potential], in Lung, Cell Line, Tumor (PMID 26772155)
- Cyclosporine inhibits the reaction [Resveratrol affects regulation of mitochondrial membrane potential], in Human Umbilical Vein Endothelial Cells, Cells, Cultured (PMID 25656643)
- Resveratrol affects regulation of mitochondrial membrane potential, in Colon, Cell Line, Tumor (PMID 23954321)
- Resveratrol affects regulation of mitochondrial membrane potential, in Human Umbilical Vein Endothelial Cells, Cells, Cultured (PMID 25656643)
- Resveratrol affects regulation of mitochondrial membrane potential, in Lung, Cell Line, Tumor (PMID 26772155)
- Resveratrol affects regulation of mitochondrial membrane potential, in Bone and Bones, Cell Line, Tumor (PMID 26055805)
- Resveratrol affects regulation of mitochondrial membrane potential, in Kidney, Cell Line, Tumor (PMID 26911335)
- Resveratrol affects the reaction [Etoposide affects regulation of mitochondrial membrane potential], in Bone and Bones, Cell Line, Tumor (PMID 26055805)
- Resveratrol affects the reaction [Vincristine affects regulation of mitochondrial membrane potential], in Bone and Bones, Cell Line, Tumor (PMID 26055805)
- Resveratrol analog affects regulation of mitochondrial membrane potential, in Jurkat Cells (PMID 24398169)
- [Resveratrol analog co-treated with CGA protein] affects regulation of mitochondrial membrane potential, in Leydig Cells, Cells, Cultured (PMID 19603415)
- Resveratrol inhibits the reaction [HMGB1 protein affects regulation of mitochondrial membrane potential], in Lung, Endothelial Cells, Cells, Cultured (PMID 25979658)
- Resveratrol inhibits the reaction [Hydrogen Peroxide affects regulation of mitochondrial membrane potential], in Human Umbilical Vein Endothelial Cells (PMID 23329528)
- Resveratrol inhibits the reaction [tert-Butylhydroperoxide affects regulation of mitochondrial membrane potential], in Human Umbilical Vein Endothelial Cells (PMID 25522270)
- Resveratrol promotes the reaction [Arsenic Trioxide affects regulation of mitochondrial membrane potential], in Lung, Cell Line, Tumor (PMID 26772155)
- Resveratrol promotes the reaction [Panobinostat affects regulation of mitochondrial membrane potential], in U937 Cells (PMID 22923501)
- Resveratrol promotes the reaction [Vorinostat affects regulation of mitochondrial membrane potential], in U937 Cells (PMID 22923501)
- SIRT3 mutant form inhibits the reaction [Resveratrol inhibits the reaction [tert-Butylhydroperoxide affects regulation of mitochondrial membrane potential]], in Human Umbilical Vein Endothelial Cells (PMID 25522270)
- Sulfaphenazole inhibits the reaction [Resveratrol affects regulation of mitochondrial membrane potential], in Human Umbilical Vein Endothelial Cells, Cells, Cultured (PMID 25656643)
- Resveratrol affects regulation of mitotic nuclear division, in Synovial Membrane, Cells, Cultured (PMID 23137833)
- Resveratrol affects regulation of nitric oxide metabolic process, in Keratinocytes, Cell Line (PMID 23463510)
- Resveratrol affects regulation of nitric oxide metabolic process, in Thyroid Gland, Arteries (PMID 23753407)
- sirtinol inhibits the reaction [Resveratrol affects regulation of nitric oxide metabolic process], in Keratinocytes, Cell Line (PMID 23463510)
- Resveratrol inhibits the reaction [[Adenosine Triphosphate co-treated with Lipopolysaccharides] affects regulation of p38MAPK cascade], in Macrophages, Cell Line (PMID 24149798)
- Resveratrol inhibits the reaction [[PDGFB protein binds to PDGFB protein] which affects regulation of p38MAPK cascade], in Retina, Epithelial Cells, Cell Line (PMID 23457620)
- Resveratrol affects regulation of phosphatidylinositol 3-kinase signaling, in Synovial Membrane, Cells, Cultured (PMID 23328930)
- Resveratrol inhibits the reaction [[PDGFB protein binds to PDGFB protein] which affects regulation of phosphatidylinositol 3-kinase signaling], in Retina, Epithelial Cells, Cell Line (PMID 23457620)
- Resveratrol inhibits the reaction [[PDGFB protein binds to PDGFB protein] which affects regulation of platelet-derived growth factor receptor-beta signaling pathway], in Retina, Epithelial Cells, Cell Line (PMID 23457620)
- Resveratrol affects regulation of protein kinase B signaling, in Pancreas, Cell Line, Tumor (PMID 23992306)
- Resveratrol inhibits the reaction [[PDGFB protein binds to PDGFB protein] which affects regulation of protein kinase B signaling], in Retina, Epithelial Cells, Cell Line (PMID 23457620)
- Resveratrol affects regulation of protein kinase C activity, in Human Umbilical Vein Endothelial Cells (PMID 31151226)
- tempol inhibits the reaction [Resveratrol affects regulation of protein kinase C activity], in Human Umbilical Vein Endothelial Cells (PMID 31151226)
- Resveratrol inhibits the reaction [[Lipopolysaccharides co-treated with Nicotine] affects regulation of reactive oxygen species metabolic process], in Gingiva, Fibroblasts, Cell Line (PMID 23199342)
- Resveratrol affects regulation of response to ethanol, in Hepatocytes, Cell Line (PMID 24224909)
- Resveratrol affects regulation of signal transduction, in Human Umbilical Vein Endothelial Cells (PMID 23358928)
- Resveratrol affects regulation of transcription by RNA polymerase II, in Endothelial Cells, Cell Line (PMID 23583951)
- Resveratrol inhibits the reaction [Arsenic Trioxide results in increased regulation of ventricular cardiac muscle cell action potential], in Induced Pluripotent Stem Cells, Muscle Cells (PMID 28521025)
- Resveratrol results in increased release from viral latency, in Blood, Tumor Cells, Cultured (PMID 26549478)
- Acetylcysteine inhibits the reaction [Arsenic Trioxide promotes the reaction [Resveratrol results in increased release of cytochrome c from mitochondria]], in Lung, Cell Line, Tumor (PMID 26772155)
- Acetylcysteine inhibits the reaction [Resveratrol promotes the reaction [Arsenic Trioxide results in increased release of cytochrome c from mitochondria]], in Lung, Cell Line, Tumor (PMID 26772155)
- Acetylcysteine inhibits the reaction [Resveratrol results in increased release of cytochrome c from mitochondria], in Lung, Cell Line, Tumor (PMID 26772155)
- Arsenic Trioxide promotes the reaction [Resveratrol results in increased release of cytochrome c from mitochondria], in Lung, Cell Line, Tumor (PMID 26772155)
- BECN1 protein affects the reaction [Resveratrol inhibits the reaction [Rotenone results in increased release of cytochrome c from mitochondria]], in Neurons, Cell Line, Tumor (PMID 21778691)
- Resveratrol inhibits the reaction [Rotenone results in increased release of cytochrome c from mitochondria], in Neurons, Cell Line, Tumor (PMID 21778691)
- Resveratrol promotes the reaction [Arsenic Trioxide results in increased release of cytochrome c from mitochondria], in Lung, Cell Line, Tumor (PMID 26772155)
- Resveratrol promotes the reaction [Panobinostat results in increased release of cytochrome c from mitochondria], in U937 Cells (PMID 22923501)
- Resveratrol promotes the reaction [Vorinostat results in increased release of cytochrome c from mitochondria], in U937 Cells (PMID 22923501)
- Resveratrol results in increased release of cytochrome c from mitochondria, in U937 Cells (PMID 22923501)
- Resveratrol results in increased release of cytochrome c from mitochondria, in Lung, Cell Line, Tumor (PMID 26772155)
- Resveratrol results in increased response to antineoplastic agent, in Nasopharynx, Epithelial Cells, Cell Line, Tumor (PMID 19828106)
- Resveratrol affects response to endoplasmic reticulum stress, in Muscle, Skeletal, Cells, Cultured (PMID 22898769)
- Resveratrol inhibits the reaction [Ethanol affects response to endoplasmic reticulum stress], in Hepatocytes, Cell Line (PMID 24224909)
- Resveratrol results in increased response to heat, in Lymphocytes (PMID 17956190)
- Resveratrol affects response to oxidative stress, in Hepatocytes, Cell Line (PMID 25065674)
- Resveratrol inhibits the reaction [Glucose affects response to oxidative stress], in PC12 Cells (PMID 24218232)
- Dimethyl Sulfoxide inhibits the reaction [Resveratrol inhibits the reaction [1-Methyl-4-phenylpyridinium affects response to toxic substance]], in Cell Line, Tumor (PMID 23022493)
- Dimethyl Sulfoxide inhibits the reaction [Resveratrol inhibits the reaction [chloramine-T affects response to toxic substance]], in Cell Line, Tumor (PMID 23022493)
- Resveratrol inhibits the reaction [1-Methyl-4-phenylpyridinium affects response to toxic substance], in Cell Line, Tumor (PMID 23022493)
- Resveratrol inhibits the reaction [chloramine-T affects response to toxic substance], in Cell Line, Tumor (PMID 23022493)
- Resveratrol affects response to xenobiotic stimulus, in MCF-7 Cells (PMID 24926353)
- Resveratrol results in increased response to xenobiotic stimulus, in HCT116 Cells (PMID 26310874)
- [Resveratrol results in increased response to xenobiotic stimulus] which results in increased susceptibility to Fluorouracil, in HCT116 Cells (PMID 26310874)
- Resveratrol inhibits the reaction [[Cadmium results in increased RNA methylation] which results in increased abundance of N-methyladenosine], in HCT116 Cells (PMID 34488496)
- Resveratrol inhibits the reaction [[Cadmium results in increased RNA methylation] which results in increased abundance of N-methyladenosine], in Colon, Cell Line, Tumor (PMID 34488496)
- Resveratrol affects signal transduction, in Prostate, Cell Line, Tumor (PMID 23192356)
- Resveratrol inhibits the reaction [TGFB2 protein results in increased SMAD protein signal transduction], in Skin, Fibroblasts, Cells, Cultured (PMID 25707573)
- Resveratrol affects steroid biosynthetic process, in Granulosa Cells, Cells, Cultured (PMID 24170104)
- Resveratrol inhibits the reaction [tert-Butylhydroperoxide results in increased superoxide anion generation], in Human Umbilical Vein Endothelial Cells (PMID 25522270)
- SIRT3 mutant form inhibits the reaction [Resveratrol inhibits the reaction [tert-Butylhydroperoxide results in increased superoxide anion generation]], in Human Umbilical Vein Endothelial Cells (PMID 25522270)
- Resveratrol affects superoxide dismutase activity, in Fibroblasts, Cells, Cultured (PMID 25159844)
- Resveratrol analog results in decreased superoxide dismutase activity, in Lung, Cell Line, Tumor (PMID 25776512)
- Resveratrol inhibits the reaction [HMGB1 protein results in increased superoxide dismutase activity], in Lung, Endothelial Cells, Cells, Cultured (PMID 25979658)
- Resveratrol inhibits the reaction [Hydrogen Peroxide results in decreased superoxide dismutase activity], in Human Umbilical Vein Endothelial Cells (PMID 23329528)
- Resveratrol results in decreased superoxide dismutase activity, in Lung, Cell Line, Tumor (PMID 25776512)
- Resveratrol affects tetrahydrobiopterin metabolic process, in Thyroid Gland, Arteries (PMID 23753407)
- Resveratrol results in decreased transformation of host cell by virus, in B-Lymphocytes, Cells, Cultured (PMID 23251493)
- Resveratrol affects tricarboxylic acid cycle, in Caco-2 Cells (PMID 23536519)
- Resveratrol affects tricarboxylic acid cycle, in HCT116 Cells (PMID 23536519)
- [Resveratrol co-treated with pterostilbene co-treated with Quercetin co-treated with tocotrienol, delta co-treated with Niacin] results in decreased triglyceride biosynthetic process, in Serum (PMID 24319627)
- Resveratrol affects triglyceride metabolic process, in Blood (PMID 23878368)
- Resveratrol results in decreased vascular endothelial cell response to fluid shear stress, in Human Umbilical Vein Endothelial Cells (PMID 25198200)
- [Resveratrol results in decreased vascular endothelial cell response to fluid shear stress] which affects the phosphorylation of NOS3 protein, in Human Umbilical Vein Endothelial Cells (PMID 25198200)
- [Resveratrol results in decreased vascular endothelial cell response to fluid shear stress] which results in decreased phosphorylation of MAPK1 protein, in Human Umbilical Vein Endothelial Cells (PMID 25198200)
- [Resveratrol results in decreased vascular endothelial cell response to fluid shear stress] which results in decreased phosphorylation of MAPK3 protein, in Human Umbilical Vein Endothelial Cells (PMID 25198200)
- Resveratrol results in decreased vascular endothelial growth factor production, in Caco-2 Cells (PMID 23536519)
- Resveratrol results in decreased vascular endothelial growth factor production, in HCT116 Cells (PMID 23536519)
- Resveratrol affects vasodilation, in Thyroid Gland, Arteries (PMID 23753407)
- Resveratrol results in decreased viral gene expression, in Muscle, Striated, Muscle Cells, Cell Line, Tumor (PMID 25692777)
- Resveratrol results in decreased wound healing, in Hypopharynx, Cell Line, Tumor (PMID 27064016)
- MIR328 mRNA affects the reaction [Resveratrol results in decreased wound healing, spreading of cells], in Bone and Bones, Osteoblasts, Cell Line, Tumor (PMID 25605016)
- pyrazolanthrone promotes the reaction [Resveratrol results in decreased wound healing, spreading of cells], in Bone and Bones, Osteoblasts, Cell Line, Tumor (PMID 25605016)
- Resveratrol results in decreased wound healing, spreading of cells, in Bone and Bones, Osteoblasts, Cell Line, Tumor (PMID 25605016)
- SB 203580 promotes the reaction [Resveratrol results in decreased wound healing, spreading of cells], in Bone and Bones, Osteoblasts, Cell Line, Tumor (PMID 25605016)
- [methoxy poly(ethylene glycol-co-epsilon-caprolactone) co-treated with tocophersolan co-treated with Resveratrol] results in decreased xenobiotic detoxification by transmembrane export across the plasma membrane, in MCF-7 Cells (PMID 25392124)
- [[methoxy poly(ethylene glycol-co-epsilon-caprolactone) co-treated with tocophersolan co-treated with Resveratrol] results in decreased xenobiotic detoxification by transmembrane export across the plasma membrane] which results in decreased export of Doxorubicin, in MCF-7 Cells (PMID 25392124)
- Resveratrol inhibits the reaction [[CYP3A4 protein results in increased xenobiotic metabolic process] which results in increased abundance of tofacitinib metabolite], in Microsomes, Liver (PMID 36773832)
